UMP biosynthesis via de novo pathway in Christiangramia forsetii (strain DSM 17595 / CGMCC 1.15422 / KT0803) (Gramella forsetii)

Class: Pyrimidine metabolism

Sub-pathway: (S)-dihydroorotate from bicarbonate
Step 2 of 3: Aspartate carbamoyltransferase catalytic subunit, gene pyrB (GFO_1843), UniProt A0M2G8, EC 2.1.3.2
  carbamoyl phosphate + L-aspartate = N-carbamoyl-L-aspartate + phosphate + H(+) [RHEA:20013]
  Evidence for the pathway: by sequence model

Sub-pathway: orotate from (S)-dihydroorotate (quinone route)
Step 1 of 1: Dihydroorotate dehydrogenase (quinone), gene pyrD (GFO_2519), UniProt A0M4D0, EC 1.3.5.2
  (S)-dihydroorotate + a quinone = orotate + a quinol [RHEA:30187]
  Cofactors: FMN
  Location: Cell membrane; Peripheral membrane protein
  Evidence for the pathway: by sequence model

Sub-pathway: UMP from orotate
Step 2 of 2: Orotidine 5'-phosphate decarboxylase, gene pyrF (GFO_0478), UniProt A0LYL6, EC 4.1.1.23
  orotidine 5'-phosphate + H(+) = UMP + CO2 [RHEA:11596]
  Evidence for the pathway: by sequence model
